Source: MiMeDB, the Microbial Metabolites Database

Reactions (main precursor => main product):
PGP(12:0/19:iso) => PG(12:0/19:iso); enzyme: Phosphatidylglycerophosphatase B; found in 1 microbe, among them Escherichia coli; source PathBank
PGP(14:0(3-OH)/12:0(3-OH)) => PG(12:0(3-OH)/14:0(3-OH)); enzyme: Phosphatidylglycerophosphatase B; found in 1 microbe, among them Escherichia coli; source PathBank
PGP(14:0(3-OH)/12:0) => PG(12:0/14:0(3-OH)); enzyme: Phosphatidylglycerophosphatase B; found in 1 microbe, among them Escherichia coli; source PathBank
PGP(14:0(3-OH)/16:1(9Z)) => PG(16:1(9Z)/14:0(3-OH)); enzyme: Phosphatidylglycerophosphatase B; found in 1 microbe, among them Escherichia coli; source PathBank
PGP(14:0(3-OH)/17:0cycw7c) => PG(14:0(3-OH)/17:0cycw7c); enzyme: Phosphatidylglycerophosphatase B; found in 1 microbe, among them Escherichia coli; source PathBank
PGP(14:0/12:0(3-OH)) => PG(12:0(3-OH)/14:0); enzyme: Phosphatidylglycerophosphatase B; found in 1 microbe, among them Escherichia coli; source PathBank
PGP(15:0/10:0(3-OH)) => PG(10:0(3-OH)/15:0); enzyme: Phosphatidylglycerophosphatase B; found in 1 microbe, among them Escherichia coli; source PathBank
PGP(15:0/12:0(3-OH)) => PG(12:0(3-OH)/15:0); enzyme: Phosphatidylglycerophosphatase B; found in 1 microbe, among them Escherichia coli; source PathBank
PGP(15:0cyclo/10:0(3-OH)) => PG(15:0cyclo/10:0(3-OH)); enzyme: Phosphatidylglycerophosphatase B; found in 1 microbe, among them Escherichia coli; source PathBank
PGP(16:0/10:0(3-OH)) => PG(10:0(3-OH)/16:0); enzyme: Phosphatidylglycerophosphatase B; found in 1 microbe, among them Escherichia coli; source PathBank
PGP(16:0/14:0(3-OH)) => PG(14:0(3-OH)/16:0); enzyme: Phosphatidylglycerophosphatase B; found in 1 microbe, among them Escherichia coli; source PathBank
PGP(16:1(9Z)/14:0(3-OH)) => PG(14:0(3-OH)/16:1(9Z)); enzyme: Phosphatidylglycerophosphatase B; found in 1 microbe, among them Escherichia coli; source PathBank
PGP(17:0cycw7c/10:0(3-OH)) => PG(17:0cycw7c/10:0(3-OH)); enzyme: Phosphatidylglycerophosphatase B; found in 1 microbe, among them Escherichia coli; source PathBank
PGP(17:0cycw7c/12:0(3-OH)) => PG(17:0cycw7c/12:0(3-OH)); enzyme: Phosphatidylglycerophosphatase B; found in 1 microbe, among them Escherichia coli; source PathBank
PGP(17:0cycw7c/19:iso) => PG(17:0cycw7c/19:iso); enzyme: Phosphatidylglycerophosphatase B; found in 1 microbe, among them Escherichia coli; source PathBank
PGP(18:1(9Z)/12:0(3-OH)) => PG(12:0(3-OH)/18:1(9Z)); enzyme: Phosphatidylglycerophosphatase B; found in 1 microbe, among them Escherichia coli; source PathBank
PGP(19:0cycw7/10:0(3-OH)) => PG(19:0cycv8c/10:0(3-OH)); enzyme: Phosphatidylglycerophosphatase B; found in 1 microbe, among them Escherichia coli; source PathBank
PGP(19:0cycw7/12:0(3-OH)) => PG(19:0cycv8c/12:0(3-OH)); enzyme: Phosphatidylglycerophosphatase B; found in 1 microbe, among them Escherichia coli; source PathBank
PGP(19:iso/10:0(3-OH)) => PG(19:iso/10:0(3-OH)); enzyme: Phosphatidylglycerophosphatase B; found in 1 microbe, among them Escherichia coli; source PathBank
PGP(19:iso/10:0) => PG(19:iso/10:0); enzyme: Phosphatidylglycerophosphatase B; found in 1 microbe, among them Escherichia coli; source PathBank
PGP(19:iso/12:0(3-OH)) => PG(19:iso/12:0(3-OH)); enzyme: Phosphatidylglycerophosphatase B; found in 1 microbe, among them Escherichia coli; source PathBank
PGP(19:iso/12:0) => PG(19:iso/12:0); enzyme: Phosphatidylglycerophosphatase B; found in 1 microbe, among them Escherichia coli; source PathBank
PGP(19:iso/14:0(3-OH)) => PG(19:iso/14:0(3-OH)); enzyme: Phosphatidylglycerophosphatase B; found in 1 microbe, among them Escherichia coli; source PathBank
PGP(19:iso/14:0) => PG(19:iso/14:0); enzyme: Phosphatidylglycerophosphatase B; found in 1 microbe, among them Escherichia coli; source PathBank
PGP(19:iso/19:iso) => PG(19:iso/19:iso); enzyme: Phosphatidylglycerophosphatase B; found in 1 microbe, among them Escherichia coli; source PathBank
Water => PG(15:0cyclo/15:0cyclo); enzyme: Phosphatidylglycerophosphatase B; found in 1 microbe, among them Escherichia coli; source PathBank
PGP(17:0cycw7c/14:0) => PG(17:0cycw7c/14:0); enzyme: Phosphatidylglycerophosphatase B; found in 1 microbe, among them Escherichia coli; source PathBank
Water => PG(14:0/15:0cyclo); enzyme: Phosphatidylglycerophosphatase B; found in 1 microbe, among them Escherichia coli; source PathBank
PGP(15:0cyclo/14:0) => PG(15:0cyclo/14:0); enzyme: Phosphatidylglycerophosphatase B; found in 1 microbe, among them Escherichia coli; source PathBank
PGP(10:0/12:0) => PG(10:0/12:0); enzyme: Phosphatidylglycerophosphatase GEP4, mitochondrial; found in 1 microbe, among them Saccharomyces cerevisiae; source PathBank
D-glycero-beta-D-manno-heptose 1,7-bisphosphate => Phosphate; enzyme: D-glycero-beta-D-manno-heptose-1,7-bisphosphate 7-phosphatase; found in 21 microbes, among them Helicobacter pylori, Haemophilus influenzae, Escherichia coli, Shigella flexneri, Rhodopseudomonas palustris, Photorhabdus luminescens, Haemophilus ducreyi, Bordetella bronchiseptica, Pseudomonas putida, Salmonella enterica, Yersinia pestis, Mesorhizobium japonicum, Pasteurella multocida, Pseudomonas aeruginosa, Neisseria meningitidis, Vibrio cholerae; source RHEA
D-glycero-alpha-D-manno-heptose 1,7-bisphosphate => Phosphate; enzyme: D-glycero-alpha-D-manno-heptose-1,7-bisphosphate 7-phosphatase; found in 9 microbes, among them Mycobacterium tuberculosis, Campylobacter jejuni, Photorhabdus luminescens, Mycobacterium bovis, thetaiotaomicron, acetobutylicum, Aneurinibacillus thermoaerophilus, Burkholderia mallei; source RHEA
Cytidine triphosphate => Uridine 5'-diphosphate; enzyme: Nucleoside-triphosphatase THEP1; found in 276 microbes, among them Pyrobaculum islandicum, Thermofilum pendens, Hyperthermus butylicus, Staphylothermus marinus, Pyrobaculum calidifontis, Pyrobaculum arsenaticum, Metallosphaera sedula, Ignicoccus hospitalis, Caldivirga maquilingensis, Candidatus Korarchaeum cryptofilum, Thermoproteus neutrophilus, Methanothermobacter thermautotrophicus, Archaeoglobus fulgidus, Pyrococcus horikoshii, Methanosarcina barkeri, Sulfolobus acidocaldarius, Methanocaldococcus jannaschii, Thermococcus kodakarensis, Picrophilus torridus, Pyrococcus furiosus, Methanosarcina acetivorans, Methanopyrus kandleri, Pyrobaculum aerophilum, Sulfolobus tokodaii, Thermoplasma volcanium, Sulfolobus solfataricus, Thermoplasma acidophilum, Pyrococcus abyssi, Aeropyrum pernix, Thermotoga petrophila, Thermotoga sp. RQ2, Natranaerobius thermophilus, Aquifex aeolicus, Thermotoga maritima, Zika virus, Hepatovirus A, Enterovirus A, Japanese encephalitis virus, Hepacivirus C, Rubella virus, Enterovirus G, Parechovirus A, Onyong-nyong virus, Enterovirus B, Enterovirus C, Rhinovirus B, Foot-and-mouth disease virus, Yellow fever virus, Sindbis virus, Rhinovirus A, Murray Valley encephalitis virus, Dengue virus, Tick-borne encephalitis virus, Semliki Forest virus, Saint Louis encephalitis virus, Enterovirus E, Ross River virus, Western equine encephalitis virus, West Nile virus, Pestivirus A, Pestivirus C, Venezuelan equine encephalitis virus, Feline calicivirus, Rabbit hemorrhagic disease virus, Langat virus, Enterovirus D, Vesicular exanthema of swine virus, Norwalk virus, Barmah Forest virus, Powassan virus, Newbury 1 virus, Eastern equine encephalitis virus, Ilheus virus, Aroa virus, Chikungunya virus, Getah virus, Sapporo virus; source RHEA
Uridine triphosphate => Uridine 5'-diphosphate; enzyme: Nucleoside-triphosphatase THEP1; found in 276 microbes, among them Pyrobaculum islandicum, Thermofilum pendens, Hyperthermus butylicus, Staphylothermus marinus, Pyrobaculum calidifontis, Pyrobaculum arsenaticum, Metallosphaera sedula, Ignicoccus hospitalis, Caldivirga maquilingensis, Candidatus Korarchaeum cryptofilum, Thermoproteus neutrophilus, Methanothermobacter thermautotrophicus, Archaeoglobus fulgidus, Pyrococcus horikoshii, Methanosarcina barkeri, Sulfolobus acidocaldarius, Methanocaldococcus jannaschii, Thermococcus kodakarensis, Picrophilus torridus, Pyrococcus furiosus, Methanosarcina acetivorans, Methanopyrus kandleri, Pyrobaculum aerophilum, Sulfolobus tokodaii, Thermoplasma volcanium, Sulfolobus solfataricus, Thermoplasma acidophilum, Pyrococcus abyssi, Aeropyrum pernix, Thermotoga petrophila, Thermotoga sp. RQ2, Natranaerobius thermophilus, Aquifex aeolicus, Thermotoga maritima, Zika virus, Hepatovirus A, Enterovirus A, Japanese encephalitis virus, Hepacivirus C, Rubella virus, Enterovirus G, Parechovirus A, Onyong-nyong virus, Enterovirus B, Enterovirus C, Rhinovirus B, Foot-and-mouth disease virus, Yellow fever virus, Sindbis virus, Rhinovirus A, Murray Valley encephalitis virus, Dengue virus, Tick-borne encephalitis virus, Semliki Forest virus, Saint Louis encephalitis virus, Enterovirus E, Ross River virus, Western equine encephalitis virus, West Nile virus, Pestivirus A, Pestivirus C, Venezuelan equine encephalitis virus, Feline calicivirus, Rabbit hemorrhagic disease virus, Langat virus, Enterovirus D, Vesicular exanthema of swine virus, Norwalk virus, Barmah Forest virus, Powassan virus, Newbury 1 virus, Eastern equine encephalitis virus, Ilheus virus, Aroa virus, Chikungunya virus, Getah virus, Sapporo virus; source RHEA
Adenosine triphosphate => Adenosine diphosphate; enzyme: Nucleoside-triphosphatase THEP1; found in 276 microbes, among them Pyrobaculum islandicum, Thermofilum pendens, Hyperthermus butylicus, Staphylothermus marinus, Pyrobaculum calidifontis, Pyrobaculum arsenaticum, Metallosphaera sedula, Ignicoccus hospitalis, Caldivirga maquilingensis, Candidatus Korarchaeum cryptofilum, Thermoproteus neutrophilus, Methanothermobacter thermautotrophicus, Archaeoglobus fulgidus, Pyrococcus horikoshii, Methanosarcina barkeri, Sulfolobus acidocaldarius, Methanocaldococcus jannaschii, Thermococcus kodakarensis, Picrophilus torridus, Pyrococcus furiosus, Methanosarcina acetivorans, Methanopyrus kandleri, Pyrobaculum aerophilum, Sulfolobus tokodaii, Thermoplasma volcanium, Sulfolobus solfataricus, Thermoplasma acidophilum, Pyrococcus abyssi, Aeropyrum pernix, Thermotoga petrophila, Thermotoga sp. RQ2, Natranaerobius thermophilus, Aquifex aeolicus, Thermotoga maritima, Zika virus, Hepatovirus A, Enterovirus A, Japanese encephalitis virus, Hepacivirus C, Rubella virus, Enterovirus G, Parechovirus A, Onyong-nyong virus, Enterovirus B, Enterovirus C, Rhinovirus B, Foot-and-mouth disease virus, Yellow fever virus, Sindbis virus, Rhinovirus A, Murray Valley encephalitis virus, Dengue virus, Tick-borne encephalitis virus, Semliki Forest virus, Saint Louis encephalitis virus, Enterovirus E, Ross River virus, Western equine encephalitis virus, West Nile virus, Pestivirus A, Pestivirus C, Venezuelan equine encephalitis virus, Feline calicivirus, Rabbit hemorrhagic disease virus, Langat virus, Enterovirus D, Vesicular exanthema of swine virus, Norwalk virus, Barmah Forest virus, Powassan virus, Newbury 1 virus, Eastern equine encephalitis virus, Ilheus virus, Aroa virus, Chikungunya virus, Getah virus, Sapporo virus; source RHEA

Reaction type: Dephosphorylation